Novel Molecular Therapeutics Targeting Signaling Pathway to Control Hepatitis B Viral Infection
Novel Molecular Therapeutics Targeting Signaling Pathway to Control Hepatitis B Viral Infection. Yan Yan, et al. Front Cell Infect Microbiol. 2022;12:847539. PMC8894711, F2

The interaction between HBV replication and the cellular signaling pathways. HBV infection activates downstream RIG-I-like, Wnt/β-catenin, TGF-β, GAS-STING signaling pathways, PI3K/AKT, JAK/STAT, RAS/MEK/ERK, promotes the secretion of antiviral cytokines (IFN-α, IFN-β) and inflammatory cytokines (IL-1, IL-6) inhibits the production of HBV cccDNA, and transcription assembly of viruses inhibits tumor growth. However, HBxAg can activate certain cellular signaling pathways and promote HBV replication. HBV replication inhibits apoptosis, differentiation, and transformation and is closely related to tumorigenesis.

Candidate Homo sapiens genes, from OCR of the figure and alias matching: CTNNB1, STAT2, CGAS, CCND1
Candidate Mus musculus genes, from OCR of the figure and alias matching: Ctnnb1, Stat2, ras, Cgas, Ifna, Ccnd1, Myc
